Relations of Homo sapiens METTL22 in Comparative Toxicogenomics Database, through Pathway Commons
This database curates links between chemicals and genes. Its gene-to-gene pairs are inferred by rule, often only because both genes are linked to the same chemical, so the cited papers may not show a direct effect.

METTL22 has its expression controlled by NOG [PMID 27188386].
METTL22 is affected by Arsenic [PMID 25304211]; N(alpha)-methyl-L-tryptophan [PMID 31054353]; aristolochic acid A [PMID 33212167]; benzo[a]pyrene [PMID 27901495]; bisphenol A [PMID 33391824]; caffeine [PMID 35688186]; carbamazepine [PMID 25979313]; cyclosporin A [PMID 20106945]; cylindrospermopsin [PMID 24921660]; dorsomorphin [PMID 27188386]; formaldehyde [PMID 23649840]; lead(0) [PMID 19921347]; methyl methanesulfonate [PMID 23649840]; paracetamol [PMID 29067470, 33387578]; potassium chromate [PMID 22714537]; sunitinib [PMID 31533062]; tunicamycin [PMID 29453283]; valproic acid [PMID 23179753, 24383497, 25979313, 26272509, 27188386, 28001369].